Signed pathway graph from Reactome. Organism: Homo sapiens.

Excitatory amino acid transporters activates or gives rise to (+) K+
SLC32A1 activates or gives rise to (+) H+
GABA activates or gives rise to (+) GABA; H+
H+ activates or gives rise to (+) Na+; D-Aspartate; K+; GABA; H+
D-Aspartate activates or gives rise to (+) H+; Na+; D-Aspartate; K+
K+ activates or gives rise to (+) H+; Na+; D-Aspartate; K+
Na+ activates or gives rise to (+) H+; Na+; D-Aspartate; K+

Genes (1): SLC32A1

Pathway: Amino acid and oligopeptide SLC transporters